# Vitamin B1/Thiamine metabolism (PW002486)

Organism: Saccharomyces cerevisiae S288C
Source: YMDB

## Reactions of these enzymes among the pathway's metabolites
1. Adenosine triphosphate + 4-amino-5-hydroxymethyl-2-methylpyrimidine => 4-amino-2-methyl-5-phosphomethylpyrimidine + ADP; enzyme: Hydroxymethylpyrimidine/phosphomethylpyrimidine kinase THI21 (THI21), Hydroxymethylpyrimidine/phosphomethylpyrimidine kinase THI20 (THI20)
2. Adenosine triphosphate + 4-amino-2-methyl-5-phosphomethylpyrimidine => ADP + 4-amino-2-methyl-5-diphosphomethylpyrimidine; enzyme: Hydroxymethylpyrimidine/phosphomethylpyrimidine kinase THI21 (THI21), Hydroxymethylpyrimidine/phosphomethylpyrimidine kinase THI20 (THI20)
3. Adenosine triphosphate + 4-Amino-5-hydroxymethyl-2-methylpyrimidine => 4-amino-2-methyl-5-phosphomethylpyrimidine + Adenosine diphosphate; enzyme: Hydroxymethylpyrimidine/phosphomethylpyrimidine kinase THI21 (THI21), Hydroxymethylpyrimidine/phosphomethylpyrimidine kinase THI20 (THI20)
4. oxythiamine + water => 5-(2-Hydroxyethyl)-4-methylthiazole + hydron + 5-(hydroxymethyl)-2-methyl-4(1H)-pyrimidinone; enzyme: Hydroxymethylpyrimidine/phosphomethylpyrimidine kinase THI20 (THI20)
5. 5-(2-Hydroxyethyl)-4-methylthiazole + Adenosine triphosphate => 4-methyl-5-(2-phosphonooxyethyl)thiazole + hydron + ADP; enzyme: Thiamine biosynthetic bifunctional enzyme (THI6)
6. 4-amino-2-methyl-5-diphosphomethylpyrimidine + hydron + 4-methyl-5-(2-phosphonooxyethyl)thiazole => Pyrophosphate + Thiamine monophosphate; enzyme: Thiamine biosynthetic bifunctional enzyme (THI6)
7. Thiamine monophosphate + water => Thiamine + phosphate; enzyme: Acid phosphatase PHO11 (PHO11), Repressible acid phosphatase (PHO5), Constitutive acid phosphatase (PHO3), Acid phosphatase PHO12 (PHO12)
8. Thiamine + Adenosine triphosphate => hydron + Adenosine monophosphate + Thiamine pyrophosphate; enzyme: Thiamine pyrophosphokinase (THI80)
9. Adenosine triphosphate + Thiamine => Adenosine monophosphate + thiamine(1+) diphosphate(1-) + hydron; enzyme: Thiamine pyrophosphokinase (THI80)

## Proteins
Acid phosphatase PHO11 (PHO11, YAR071W, P35842); Repressible acid phosphatase (PHO5, YBR093C, P00635); Thiamine pyrophosphokinase (THI80, YOR143C, P35202); Hydroxymethylpyrimidine/phosphomethylpyrimidine kinase THI21 (THI21, YPL258C, Q08975); Hydroxymethylpyrimidine/phosphomethylpyrimidine kinase THI20 (THI20, YOL055C, Q08224); Thiamine biosynthetic bifunctional enzyme (THI6, YPL214C, P41835); Constitutive acid phosphatase (PHO3, YBR092C, P24031); Acid phosphatase PHO12 (PHO12, YHR215W, P38693)

## Metabolites
Adenosine monophosphate; Adenosine triphosphate; 4-amino-2-methyl-5-diphosphomethylpyrimidine; 4-amino-5-hydroxymethyl-2-methylpyrimidine; 4-amino-2-methyl-5-phosphomethylpyrimidine; Thiamine monophosphate; Pyrophosphate; Thiamine; 4-Methyl-5-(2-phosphonooxyethyl)thiazole; Thiamine pyrophosphate; 5-(2-Hydroxyethyl)-4-methylthiazole; hydron; water; phosphate; ADP; thiamine(1+) diphosphate(1-); pyrithiamine; 2-(2-methylpyridin-3-yl)ethanol; oxythiamine; 5-(hydroxymethyl)-2-methyl-4(1H)-pyrimidinone